Type: protein
Organism: Homo sapiens

Curated causal relations that act on it:
CDK1 (Cyclin-dependent kinase 1) up-regulates the activity of [this protein] by phosphorylation at Thr186 (KTMKGSStPVKN).
  Evidence (PMID 23455152; in vitro): Here, we show that the p27/p25 heterodimer undergoes mitotic phosphorylation by cyclin‐dependent kinase 1 (Cdk1) at a single site, p27 Thr186, to generate an anchoring site for polo‐like kinase 1 (Plk1) at kinetochores.

Regulated entity: DCTN6
Identifier: O00399
Protein name: Dynactin subunit 6